PPAN: innate immunity interactions
Curated in InnateDB. Organism: Homo sapiens.

- APP interacts with PPAN (physical association). protein array, PMID 21832049
- RNF2 interacts with PPAN (physical association). coimmunoprecipitation, epithelial cell, prostate gland, PMID 24457600